A drug group

Name of this drug group: Miransertib
KEGG drug group DG03026

Members:
- D11409  Miransertib (USAN/INN)
- D11508  Miransertib mesylate (USAN)
